Pathway figure: Interaction between ferroptosis and immune cells in MS
Paper: Ferroptosis-immune crosstalk in CNS diseases: mechanisms and translational insights. Lili Li, et al. Front Immunol. 2026 Apr 30;17(NA). PMC13171374, F5
Automatic matches of the figure's words to Homo sapiens gene names (unchecked): STAT3, GPX4, CD4

Caption: The interaction between ferroptosis and immune cells in MS. (C) As demyelination occurs, iron released from myelin fragment is imported into oligodendrocytes (OLs), which contributes to iron overload and ferroptosis of OLs. As a consequence, ferroptosis OLs releases intracellular iron into the extracellular space, where it can be taken up by neuron. This further exacerbated the process of neuronal ferroptosis and demyelination. (B) The fragments of demyelinated neurons bind to the surface receptors of microglia, activating the MAPK and NF-κB signaling pathways, and promoting the secretion of inflammatory factors such as IL-6. (A) On the one hand, IL-6 can activate the JAK/STAT3 pathway in astrocytes, promoting the synthesis and secretion of hepcidin. Then, hepcidin binds to Fpn in neurons and OLs, exacerbating their iron accumulation and ferroptosis. (D) On the other hand, IL-6 acts on CD4+ T cells, upregulates the expression of RORγT, and promotes their secretion of IL-17 and IFN-γ. Additionally, iron can be imported into T cells. In the cytoplasm, iron interacts with proteins and this complex then translocates to the nucleus to modulate the expression of csf2, which encodes for the protein GM-CSF. The release of GM-CSF from T cells can activate microglia and cause inflammation
